Top1mt (MGI:MGI:1920210)
Organism: Mus musculus
Type: Gene Ontology causal activity model

Other statements:
- Top1mt (located in mitochondrion) [high throughput direct assay: PMID 18614015]